EC 7.2.2.14: P-type Mg2+ transporter (BRENDA) (part 1 of 4)

Protein:
- Salmonella enterica subsp. enterica serovar Typhimurium, Rattus norvegicus, Escherichia coli, Methanocaldococcus jannaschii, Arabidopsis sp., Thermotoga maritima, Cytobacillus firmus, Cytobacillus firmus OF4, Arabidopsis thaliana, Mytilus galloprovincialis, Saccharomyces cerevisiae, Saccharomyces cerevisiae DBY747, Triatoma infestans, Yersinia pseudotuberculosis, Bacillus subtilis, Panstrongylus megistus, Pseudomonas aeruginosa [Snavely 1988, Snavely 1989, Snavely 1991a, Snavely 1991b, Taffet 1992, Maguire 1992a, Maguire 1992b, Smith 1993a, Smith 1993b, Tao 1995, Smith 1995, Smith 1998a, Tao 1998, Smith 1998b, Moncrief 1998, Smith 1998c, Smith 1998d, Kucharski 2000, Li 2001, Sermon 2005, Warren 2004, Lunin 2006, Eshaghi 2006, Maguire 2006b, Datiles 2008]
- further papers [Chen 2009, Pagliarani 2008, Sponder 2010, de Azeredo-Oliveira 2012, Ford 2014, Sahni 2012, Lin 2018, Anhe 2017, Chakravarty 2017, Franken 2022]
- Charles River male mice; Mus musculus [Candeias 2009]
- adult male Wistar rats; Rattus norvegicus [Mujkosova 2008]
- expression in Salmonella enterica serovar Typhimurium; Bacillus subtilis [Warren 2004]
- expression in Salmonella typhimurium; Methanocaldococcus jannaschii [Smith 1998c]
- gene corA; Thermotoga maritima, Arabidopsis thaliana, Escherichia coli, Salmonella enterica subsp. enterica serovar Typhimurium [Maguire 2006a, Maguire 2006b, Papp-Wallace 2007]
- gene gene MRS2L; Homo sapiens [Piskacek 2009]
- gene mgtC; Methanosarcina sp., Methanothermobacter sp., Mycobacterium tuberculosis [Maguire 2006b]
- gene mgtE; Aeromonas hydrophila, Providencia stuartii [Maguire 2006b]
- genes corA, mgtA/B, mgtE; Salmonella enterica subsp. enterica serovar Typhimurium [Maguire 2006b]
- isoforms Alr1p and Alr2p; Saccharomyces cerevisiae [Wachek 2006]
- male Wistar rats; Rattus norvegicus [Liapi 2008, Liapi 2009a, Devika 2008]
- male rats; Rattus norvegicus [Liapi 2009b]
- multimetal resistant bacterium, gene corA; Pseudomonas putida, Pseudomonas putida s4 [Tripathi 2006]
- overexpression in Escherichia coli; Escherichia coli [Chen 2003]
- recombinant periplasmic domain, glutathione S-transferase fusion protein; Escherichia coli [Wang 2006]
- serovar Typhi, a Chilean clinical isolate of the human specific pathogen; Salmonella enterica [Retamal 2009]
- serovar typhimurium; Salmonella enterica, Salmonella enterica YS802, Salmonella enterica 14028s [Kehres 2002, Chamnongpol 2002, Sermon 2005, Warren 2004, Papp 2004, Cromie 2010, Choi 2017]
- A0A109QFA5; Thermus parvatiensis [Huang 2021]
- AF_0771 (O29487) (periplasmic domain, expression in Escherichia coli); Archaeoglobus fulgidus [Payandeh 2006a]
- ALR2 (P43553), MFM1 (Q02783), ALR1 (Q08269) (ALR2 (P43553): Alr2p; gene alr2; MFM1 (Q02783): Mrs2p; gene mrs2; ALR1 (Q08269): Alr1p; gene alr1); Saccharomyces cerevisiae [Papp-Wallace 2007]
- CNNM4 (Q6P4Q7); Homo sapiens [Hirata 2014]
- CNNM4 (Q6P4Q7), CNNM2 (Q9H8M5); Homo sapiens [Huang 2021]
- corA (P0A2R8) (serovar typhimurium); Salmonella enterica [Moomaw 2010]
- corA (Q58439) (gene corA); Methanocaldococcus jannaschii [Maguire 2006b]
- corA (Q9WZ31) (expression in Escherichia coli); Thermotoga maritima [Payandeh 2006a]
- corA (Q9WZ31) (gene corA); Thermotoga maritima [Payandeh 2006b, Maguire 2006b, Payandeh 2008, Papp-Wallace 2007]
- MAGT1 (Q5ZJ06); Gallus gallus [Deason-Towne 2011]
- MFM1 (Q02783); Saccharomyces cerevisiae, Saccharomyces cerevisiae DBY747 [Schindl 2007]
- MFM1 (Q02783) (nuclear gene MRS2); Saccharomyces cerevisiae [Weghuber 2006]
- mgtA (D0ZTB2) (serovar typhimurium); Salmonella enterica, Salmonella enterica 14028s [Choi 2012]
- mgtA (P0ABB8); Escherichia coli [Wang 2014, Subramani 2016]
- mgtE (Q5SMG8) (gene mgtE); Thermus thermophilus [Hattori 2007]
- MRS2-4 (Q93ZD7); Arabidopsis thaliana [Mao 2014]
- Q7CIZ1; Yersinia pestis [Ford 2014]

Reaction and mechanism:
- ATP + H2O + Mg2+[side 1] = ADP + phosphate + Mg2+[side 2] (Mg2+ transport involves first the binding of the fully hydrated ion to an extracellular binding loop connecting the transmembrane domain, passage through the membrane, not involving electrostatic interactions but two cytsolic domains, one with extremely high positive charges and the other with negative charge helping to control the Mg2+ flux in concert with an intracellular Mg2+ bound between the domains of each monomer, transport mechanism, overview); Salmonella enterica subsp. enterica serovar Typhimurium, Escherichia coli, Arabidopsis thaliana, Mycobacterium tuberculosis, Aeromonas hydrophila, Cytobacillus firmus, Providencia stuartii, Methanosarcina sp., Thermotoga maritima, Methanothermobacter sp., Methanocaldococcus jannaschii [Maguire 2006b]
- ATP + H2O + Mg2+[side 1] = ADP + phosphate + Mg2+[side 2] (Mg2+ transport mechanism, structure-function relationship, overview); Thermotoga maritima [Papp-Wallace 2007]
- ATP + H2O + Mg2+[side 1] = ADP + phosphate + Mg2+[side 2] (Three distinct families of prokaryotic Mg2+ transport proteins have been identified and cloned: MgtE, CorA and MgtA/B. MgtA/B class of Mg2+ transporter are P-type ATPases.); Salmonella enterica [Kehres 2002]
- ATP + H2O + Mg2+[side 1] = ADP + phosphate + Mg2+[side 2] (Three transporters mediate Mg2+-uptake, the P-type ATPases MgtA and MgtB, whose expression is transcriptionally induced in low Mg2+ by the Mg2+-regulated PhoP/PhoQ two-component system, and CorA, whose transcription is regulated neither by the levels of Mg2+ nor by the PhoP/PhoQ system. CorA modulates its activity in response to the presence of PhoP-regulated gene products.); Salmonella enterica [Chamnongpol 2002]
- ATP + H2O + Mg2+[side 1] = ADP + phosphate + Mg2+[side 2] (a 10-member Arabidopsis gene family, AtMGT for Arabidopsis thaliana magnesium transport, encodes a Mg2+ transport system, CorA-like proteins.); Arabidopsis sp. [Li 2001]
- ATP + H2O + Mg2+[side 1] = ADP + phosphate + Mg2+[side 2] (efflux system is mediated by a ring of conserved aspartic residues at the cytoplasmic entrance and a carbonyl funnel at the periplasmic side of the pore); Thermotoga maritima [Eshaghi 2006]

Natural substrates and products:
- The AtMGT family of transports is involved in Mg2+ transport acquisition from the environment and/or in Mg2+ transport within the plant.; Arabidopsis sp. [Li 2001]
- the enzyme activity in slightly increased in diabetic rats. Seasonal differences in Mg2+-ATPase activity may play a decisive role in the evaluation of properties and function of rat heart mitochondria, overview; Rattus norvegicus [Mujkosova 2008]
- the enzyme activity is increased in isoprenaline-induced myocardial infarcted rats; Rattus norvegicus [Devika 2008]
- ATP + H2O + Mg2+/out -> ADP + phosphate + Mg2+/in; Salmonella enterica subsp. enterica serovar Typhimurium, Rattus norvegicus, Saccharomyces cerevisiae, Saccharomyces cerevisiae DBY747, Thermotoga maritima, Escherichia coli, Arabidopsis thaliana, Mycobacterium tuberculosis, Aeromonas hydrophila, Cytobacillus firmus, Providencia stuartii, Methanosarcina sp., Methanothermobacter sp., Methanocaldococcus jannaschii, Cytobacillus firmus OF4, Mus musculus, Mytilus galloprovincialis [Snavely 1988, Snavely 1989, Snavely 1991a, Snavely 1991b, Taffet 1992, Maguire 1992b, Schindl 2007, Maguire 2006a, Payandeh 2006b, Weghuber 2006, Maguire 2006b, Payandeh 2008, Papp-Wallace 2007, Liapi 2008, Datiles 2008, Liapi 2009a, Candeias 2009, Pagliarani 2008]
- ATP + H2O + Mg2+/out -> ADP + phosphate + Mg2+/in (CorA and MgtE are not transcriptionally regulated); Salmonella enterica subsp. enterica serovar Typhimurium [Maguire 2006b]
- ATP + H2O + Mg2+/out -> ADP + phosphate + Mg2+/in (MGT9 functions as a low-affinity Mg2+-transporter, is essential for pollen development, and plays a critical role in many physiological processes); Arabidopsis thaliana [Chen 2009]
- ATP + H2O + Mg2+/out -> ADP + phosphate + Mg2+/in (Mg2+ regulates the entry of Ni2+ ions playing a protective role to minimize Ni2+ toxicity); Pseudomonas putida, Pseudomonas putida s4 [Tripathi 2006]
- ATP + H2O + Mg2+/out -> ADP + phosphate + Mg2+/in (Mg2+ uptake by Mrs2p is functionally regulated in the mitochondria); Saccharomyces cerevisiae [Papp-Wallace 2007]
- ATP + H2O + Mg2+/out -> ADP + phosphate + Mg2+/in (Mg21 homeostasis mechanism model, overview); Thermus thermophilus [Hattori 2007]
- ATP + H2O + Mg2+/out -> ADP + phosphate + Mg2+/in (Mrs2 is the major transport protein for Mg2+ uptake into mitochondria, and expression of Mrs2 is essential for the maintenance of respiratory complex I and cell viability); Homo sapiens [Piskacek 2009]
- ATP + H2O + Mg2+/out -> ADP + phosphate + Mg2+/in (a choline depriving diet increases the enzyme levels in hippocampus, cerebellum, and pons of male rat brains by 19-85%, Mg2+-ATPase is induced by choline deprivation); Rattus norvegicus [Liapi 2009b]
- ATP + H2O + Mg2+/out -> ADP + phosphate + Mg2+/in (at high Mg2+ levels Alr1p is rapidly degraded by the ubiquitin dependent pathway); Saccharomyces cerevisiae [Papp-Wallace 2007]
- ATP + H2O + Mg2+/out -> ADP + phosphate + Mg2+/in (the MgtC is a virulence factor in Salmonella Typhimurium that is required for growth at low Mg2+ concentrations and intramacrophage survival); Salmonella enterica [Retamal 2009]
- ATP + H2O + Mg2+[side 1] -> ADP + phosphate + Mg2+[side 2]; Rattus norvegicus, Escherichia coli, Triatoma infestans, Panstrongylus megistus, Pseudomonas aeruginosa, Salmonella enterica, Salmonella enterica 14028s, Salmonella enterica subsp. enterica serovar Typhimurium, Thermus parvatiensis, Homo sapiens [Lin 2018, Subramani 2016, Anhe 2017, Chakravarty 2017, Choi 2017, Franken 2022, Huang 2021]
- ATP + H2O + Ni2+/out -> ADP + phosphate + Ni2+/in (Mg2+ and Zn2+ regulate the entry of Ni2+ ions); Pseudomonas putida, Pseudomonas putida s4 [Tripathi 2006]

Substrates and products:
- CorA does not contain an ATP binding site and acts as a Mg2+ channel probably driven by the inward electrochemical Mg2+ potential; Escherichia coli, Thermotoga maritima, Methanocaldococcus jannaschii [Maguire 2006b]
- CorA does not contain an ATP binding site and acts as a Mg2+ channel probably driven by the inward electrochemical Mg2+ potential, the different cation influx activities do not influence each other activity, MgtA and MgtB are P-type ATPases; Salmonella enterica subsp. enterica serovar Typhimurium [Maguire 2006b]
- CorA is selective for magnesium ions over calcium ions with a 100fold greater uptake rate; Thermotoga maritima [Payandeh 2008]
- Different AtMGT members have different cation selectivity that contributes to the functional diversity of the protein family. AtMGT1 may transport Mg2+ with the highest efficiency of all the divalent cations tested: Cu2+ Fe2+ Mn2+, Co2+ Cd2+, Mg2+.; Arabidopsis sp. [Li 2001]
- Lpe10p modulates the conductance of the enzyme channel. The interplay of Lpe10p and enzyme Mrs2p is of central significance for the transport of Mg2+ into mitochondria of Saccharomyces cerevisiae; Saccharomyces cerevisiae, Saccharomyces cerevisiae DBY747 [Sponder 2010]
- no substrate for transport: Fe2+; Salmonella enterica [Papp 2004]
- no transport of Fe2+, Mn2+, or Ca2+; Salmonella enterica subsp. enterica serovar Typhimurium [Papp-Wallace 2007]
- the Arabidopsis thaliana CorA homologues of the Mrs2p family have putative transmembrane segments and catalyzes Mg2+ transport, CorA does not contain an ATP binding site and acts as a Mg2+ channel probably driven by the inward electrochemical Mg2+ potential; Arabidopsis thaliana [Maguire 2006b]
- the CorA monomer has a C-terminal membrane domain containing two transmembrane segments, and a large, highly negatively charged N-terminal cytoplasmic soluble domain, the enzyme forms a homopentamer shaped like a funnel with Asn314 at the entrance, which interacts with the ring of positive charges external to the ion conduction pathwayat the cytosolicmembrane interface, in the membrane; Thermotoga maritima [Maguire 2006a]
- ATP + H2O + Co2+/in -> ADP + phosphate + Co2+/out (apparent dissociation constant: wild-type, 0.0298 mM, recombinant periplasmic domain, 0.0236 mM); Escherichia coli [Wang 2006]
- ATP + H2O + Co2+/out -> ADP + phosphate + Co2+/in; Escherichia coli, Cytobacillus firmus, Methanocaldococcus jannaschii, Cytobacillus firmus OF4, Salmonella enterica subsp. enterica serovar Typhimurium [Maguire 2006b, Papp-Wallace 2007]
- ATP + H2O + Co2+/out -> ADP + phosphate + Co2+/in (transported by CorA); Salmonella enterica subsp. enterica serovar Typhimurium [Maguire 2006b]
- ATP + H2O + Mg2+/in -> ADP + phosphate + Mg2+/out (apparent dissociation constant: wild-type, 0.0184 mM, recombinant periplasmic domain, 0.0309 mM9); Escherichia coli [Wang 2006]
- ATP + H2O + Mg2+/out -> ADP + phosphate + Mg2+/in; Salmonella enterica subsp. enterica serovar Typhimurium, Saccharomyces cerevisiae, Saccharomyces cerevisiae DBY747, Escherichia coli, Rattus norvegicus, Homo sapiens, Salmonella enterica [Maguire 1992a, Schindl 2007, Papp-Wallace 2007, Liapi 2009b, Piskacek 2009, Retamal 2009, Sponder 2010]
- ATP + H2O + Mg2+/out -> ADP + phosphate + Mg2+/in (CorA contains an unusually long ion pore putatively gated by hydrophobic residues near the intracellular end and by universally conserved asparagine residues at the periplasmic entrance, structure-function relationships and gating mechanisms in the CorA Mg2+ transport system, the intracellular funnel domain constitutes an allosteric regulatory module that can be engineered to promote an activated or closed state, involvement of the alpha5 and alpha6 helices in CorA function, overview); Thermotoga maritima [Payandeh 2008]
- ATP + H2O + Mg2+/out -> ADP + phosphate + Mg2+/in (MGT9 is capable of mediating Mg2+ uptake in the sub-millimolar range); Arabidopsis thaliana [Chen 2009]
- ATP + H2O + Mg2+/out -> ADP + phosphate + Mg2+/in (Mg2+ regulates the entry of Ni2+ ions); Pseudomonas putida, Pseudomonas putida s4 [Tripathi 2006]
- ATP + H2O + Mg2+/out -> ADP + phosphate + Mg2+/in (One metal binds near the universally conserved GMN motif, apparently stabilized within the transmembrane region discriminating between the size and preferred coordination geometry of hydrated substrates. CorA achieves specificity by requiring the sequential dehydration of substrates. Ten metal sites are located within the cytoplasmic funnel domain and linked to long extensions of the pore helices regulating the transport status of CorA, this region is an intrinsic divalent cation sensor functioning as a Mg2+-specific homeostatic molecular switch, overview); Thermotoga maritima [Payandeh 2006b]
- ATP + H2O + Mg2+/out -> ADP + phosphate + Mg2+/in (a fully hydrated Mg2+ binds in the periplasm, interaction of CprA with Mg2+ and transport mechanism, overview); Thermotoga maritima [Maguire 2006a]
- ATP + H2O + Mg2+/out -> ADP + phosphate + Mg2+/in (isoform Alr2p contributes poorly to uptake of Mg2+); Saccharomyces cerevisiae [Wachek 2006]
- ATP + H2O + Mg2+/out -> ADP + phosphate + Mg2+/in (transport of the fully hydrated Mg2+ ion, one Mg2+ is bound to conserved Asp432 within the solvent-accessible pore of the transmembrane segement, four Mg2+ ions are bound at the interface between the connecting helices and the other domains, Mg2+ binding structure, overview); Thermus thermophilus [Hattori 2007]
- ATP + H2O + Mg2+/out -> ADP + phosphate + Mg2+/in (transported by CorA, MgtA, and MgtB); Salmonella enterica subsp. enterica serovar Typhimurium [Maguire 2006b]
- ATP + H2O + Mg2+/out Mrs2 protein forms a Mg2+-selective channel of high conductance, which has an open probability of about 60% in the absence of Mg2+ at the matrix site, that decreases to about 20% in its presence, the selective channel controls Mg2+ influx into mitochondria by an intrinsic negative feedback mechanism; products: ADP + phosphate + Mg2+/in; Saccharomyces cerevisiae, Saccharomyces cerevisiae DBY747 [Schindl 2007]
- ATP + H2O + Mg2+[side 1] -> ADP + phosphate + Mg2+[side 2] (ATP binding to the CorC CBS domain is important for its Mg2+ transport activity. Each protomer has a single Mg2+ binding site with a fully dehydrated Mg2+ ion); Thermus parvatiensis [Huang 2021]
- ATP + H2O + Ni2+/in -> ADP + phosphate + Ni2+/out; Salmonella enterica [Papp 2004]
- ATP + H2O + Ni2+/in -> ADP + phosphate + Ni2+/out (apparent dissociation constant: wild-type, 0.201 mM, recombinant periplasmic domain, 0.106 mM); Escherichia coli [Wang 2006]
- ATP + H2O + Ni2+/out -> ADP + phosphate + Ni2+/in; Salmonella enterica subsp. enterica serovar Typhimurium, Saccharomyces cerevisiae, Saccharomyces cerevisiae DBY747, Escherichia coli, Methanocaldococcus jannaschii [Snavely 1991b, Schindl 2007, Maguire 2006b, Papp-Wallace 2007]
- ATP + H2O + Ni2+/out -> ADP + phosphate + Ni2+/in (transported by CorA, MgtA, and MgtB); Salmonella enterica subsp. enterica serovar Typhimurium [Maguire 2006b]
- with lower conductance, the Mrs2 channel is also permeable for Ni2+, whereas no permeability has been observed for either Ca2+, Mn2+, or Co2+; products: (not stated); Saccharomyces cerevisiae, Saccharomyces cerevisiae DBY747 [Schindl 2007]

References:
[Snavely 1988] Snavely, M.D.; Florer, J.B.; Miller, C.G.; Maguire, M.E. Magnesium transport in Salmonella typhimurium: Expression of cloned genes for three distinct Mg2+ transport systems (1988), J. Bacteriol., 171, 4752-4760.
[Snavely 1989] Snavely, M.D.; Florer, J.B.; Miller, C.G.; Maguire, M.E. Magnesium transport in Salmonella typhimurium: 28Mg2+ transport by the CorA, MgtA, and MgtB systems (1989), J. Bacteriol., 171, 4761-4766.
[Snavely 1991a] Snavely, M.D.; Miller, C.G.; Maguire, M.E. The mgtB Mg2+ transport locus of Salmonella typhimurium encodes a P-type ATPase (1991), J. Biol. Chem., 266, 815-823.
[Snavely 1991b] Snavely, M.D.; Gravina, S.A.; Cheung, T.T.; Miller, C.G. Magnesium transport in Salmonella typhimurium (1991), J. Biol. Chem., 266, 824-829.
[Taffet 1992] Taffet, G.E.; Tate, C.A. The MgATPase activity of rat cardiac sarcoplasmic reticulum is a function of the calcium ATPase protein (1992), Arch. Biochem. Biophys., 299, 287-294.
[Maguire 1992a] Maguire, M.E.; Snavely, M.D.; Leizman, J.B.; Gura, S.; Bagga, D.; Tao, T.; Smith, D.L. Mg2+ transporting P-type ATPases of Salmonella typhimurium (1992), Ann. N. Y. Acad. Sci., 671, 244-255.
[Maguire 1992b] Maguire, M.E. MgtA and MgtB: Prokaryotic P-type ATPases that mediate Mg2+ influx (1992), J. Bioenerg. Biomembr., 24, 319-328.
[Smith 1993a] Smith, D.L.; Tao, T.; Maguire, M.E. Membrane topology of a P-type ATPase. The MgtB magnesium transport protein of Salmonella typhimurium (1993), J. Biol. Chem., 268, 22469-22479.
[Smith 1993b] Smith, R.L.; Banks, J.L.; Snavely, M.D.; Maguire, M.E. Sequence and topology of the CorA magnesium transport systems of Salmonella typhimurium and Escherichia coli (1993), J. Biol. Chem., 268, 14071-14080.
[Tao 1995] Tao, T.; Snavely, M.D.; Farr, S.G.; Maguire, M.E. Magnesium transport in Salmonella typhimurium: mgtA encodes a P-type ATPase and is regulated by Mg2+ in a manner similar to that of the mgtB P-type ATPase (1995), J. Bacteriol., 177, 2654-2662.
[Smith 1995] Smith, R.L.; Maguire, M.E. Distribution of the CorA Mg2+ transport system in gram-negative bacteria (1995), J. Bacteriol., 177, 1638-1640.
[Smith 1998a] Smith, R.L.; Szegedy, M.A.; Kucharski, L.M.; Walker, C.; Wiet, R.M.; Redpath, A.; Kaczmarek, M.T.; Maguire, M.E. The CorA Mg2+ transport protein of Salmonella typhimurium. Mutagenesis of conserved residues in the third membrane domain identifies a Mg2+ pore (1998), J. Biol. Chem., 273, 28663-28669.
[Tao 1998] Tao, T.; Grulich, P.F.; Kucharski, L.M.; Smith, R.L.; Maguire, M.E. Magnesium transport in Salmonella typhimurium: biphasic magnesium and time dependence of the transcription of the mgtA and mgtCB loci (1998), Microbiology, 144, 655-664.
[Smith 1998b] Smith, R.L.; Kaczmarek, M.T.; Kucharski, L.M.; Maguire, M.E. Magnesium transport in Salmonella typhimurium: regulation of mgtA and mgtCB during invasion of epithelial and macrophage cells (1998), Microbiology, 144, 1835-1843.
[Moncrief 1998] Moncrief, M.B.C.; Maguire, M.E. Magnesium and the role of mgtC in growth of Salmonella typhimurium (1998), Infect. Immun., 66, 3802-3809.
[Smith 1998c] Smith, R.L.; Gottlieb, E.; Kucharski, L.M.; Maguire, M.E. Functional similarity between archaeal and bacterial CorA magnesium transporters (1998), J. Bacteriol., 180, 2788-2791.
[Smith 1998d] Smith, R.L.; Maguire, M.E. Microbial magnesium transport: unusual transporters searching for identity (1998), Mol. Microbiol., 28, 217-226.
[Kucharski 2000] Kucharski, L.M.; Lubbe, W.J.; Maguire, M.E. Cation hexaammines are selective and potent inhibitors of the CorA magnesium transport system (2000), J. Biol. Chem., 275, 16767-16773.
[Kehres 2002] Kehres, D.G.; Maguire M.E. Structure, properties and regulation of magnesium transport proteins (2002), Biometals, 15, 261-270.
[Chamnongpol 2002] Chamnongpol, S.; Groisman, E.A. Mg2+ homeostasis and avoidance of metal toxicity (2002), Mol. Microbiol., 44, 561-571.
[Li 2001] Li, L.; Tutone, A.F.; Drummond R.S.M.; Gardner R.C.; Luan S. A novel family of magnesium transport genes in Arabidopsis (2001), Plant Cell, 13, 2761-2775.
[Payandeh 2006a] Payandeh, J.; Pai, E.F. Crystallization and preliminary X-ray diffraction analysis of the magnesium transporter CorA (2006), Acta Crystallogr. Sect. F, 62, 148-152.
[Sermon 2005] Sermon, J.; Wevers, E.M.; Jansen, L.; De Spiegeleer, P.; Vanoirbeek, K.; Aertsen, A.; Michiels, C.W. CorA affects tolerance of Escherichia coli and Salmonella enterica serovar Typhimurium to the lactoperoxidase enzyme system but not to other forms of oxidative stress (2005), Appl. Environ. Microbiol., 71, 6515-6523.
[Wachek 2006] Wachek, M.; Aichinger, M.C.; Stadler, J.A.; Schweyen, R.J.; Graschopf, A. Oligomerization of the Mg2+-transport proteins Alr1p and Alr2p in yeast plasma membrane (2006), FEBS J., 273, 4236-4249.
[Warren 2004] Warren, M.A.; Kucharski, L.M.; Veenstra, A.; Shi, L.; Grulich, P.F.; Maguire, M.E. The CorA Mg2+ transporter is a homotetramer (2004), J. Bacteriol., 186, 4605-4612.
[Papp 2004] Papp, K.M.; Maguire, M.E. The CorA Mg2+ transporter does not transport Fe2+ (2004), J. Bacteriol., 186, 7653-7658.
[Wang 2006] Wang, S.Z.; Chen, Y.; Sun, Z.H.; Zhou, Q.; Sui, S.F. Escherichia coli CorA periplasmic domain functions as a homotetramer to bind substrate (2006), J. Biol. Chem., 281, 26813-26820.
[Lunin 2006] Lunin, V.V.; Dobrovetsky, E.; Khutoreskaya, G.; Zhang, R.; Joachimiak, A.; Doyle, D.A.; Bochkarev, A.; Maguire, M.E.; Edwards, A.M.; Koth, C.M. Crystal structure of the CorA Mg2+ transporter (2006), Nature, 440, 833-837.
[Chen 2003] Chen, Y.; Song, J.; Sui, S.F.; Wang, D.N. DnaK and DnaJ facilitated the folding process and reduced inclusion body formation of magnesium transporter CorA overexpressed in Escherichia coli (2003), Protein Expr. Purif., 32, 221-231.
[Eshaghi 2006] Eshaghi, S.; Niegowski, D.; Kohl, A.; Martinez Molina, D.; Lesley, S.A.; Nordlund, P. Crystal structure of a divalent metal ion transporter CorA at 2.9 Angstrom resolution (2006), Science, 313, 354-357.
[Schindl 2007] Schindl, R.; Weghuber, J.; Romanin, C.; Schweyen, R.J. Mrs2p forms a high conductance Mg2+ selective channel in mitochondria (2007), Biophys. J., 93, 3872-3883.
[Maguire 2006a] Maguire, M.E. The structure of CorA: a Mg(2+)-selective channel (2006), Curr. Opin. Struct. Biol., 16, 432-438.
[Payandeh 2006b] Payandeh, J.; Pai, E.F. A structural basis for Mg2+ homeostasis and the CorA translocation cycle (2006), EMBO J., 25, 3762-3773.
[Weghuber 2006] Weghuber, J.;Dieterich, F.; Froschauer, E.M.; Svidova, S.; Schweyen, R.J. Mutational analysis of functional domains in Mrs2p, the mitochondrial Mg2+ channel protein of Saccharomyces cerevisiae (2006), FEBS J., 273, 1198-1209.
[Maguire 2006b] Maguire, M.E. Magnesium transporters: properties, regulation and structure (2006), Front. Biosci., 11, 3149-3163.
[Payandeh 2008] Payandeh, J.; Li, C.; Ramjeesingh, M.; Poduch, E.; Bear, C.E.; Pai, E.F. Probing structure-function relationships and gating mechanisms in the CorA Mg2+ transport system (2008), J. Biol. Chem., 283, 11721-11733.
[Tripathi 2006] Tripathi, V.N.; Srivastava, S. Ni2+-uptake in Pseudomonas putida strain S4: a possible role of Mg2+-uptake pump (2006), J. Biosci., 31, 61-67.
[Papp-Wallace 2007] Papp-Wallace, K.M.; Maguire, M.E. Bacterial homologs of eukaryotic membrane proteins: the 2-TM-GxN family of Mg2+ transporters (Review) (2007), Mol. Membr. Biol., 24, 351-356.
[Hattori 2007] Hattori, M.; Tanaka, Y.; Fukai, S.; Ishitani, R.; Nureki, O. Crystal structure of the MgtE Mg2+ transporter (2007), Nature, 448, 1072-1075.
[Liapi 2008] Liapi, C.; Zarros, A.; Galanopoulou, P.; Theocharis, S.; Skandali, N.; Al-Humadi, H.; Anifantaki, F.; Gkrouzman, E.; Mellios, Z.; Tsakiris, S. Effects of short-term exposure to manganese on the adult rat brain antioxidant status and the activities of acetylcholinesterase, (Na,K)-ATPase and Mg-ATPase: modulation by L-cysteine (2008), Basic Clin. Pharmacol. Toxicol., 103, 171-175.
[Datiles 2008] Datiles, M.J.; Johnson, E.A.; McCarty, R.E. Inhibition of the ATPase activity of the catalytic portion of ATP synthases by cationic amphiphiles (2008), Biochim. Biophys. Acta, 1777, 362-368.
[Liapi 2009a] Liapi, C.; Zarros, A.; Theocharis, S.; Al-Humadi, H.; Anifantaki, F.; Gkrouzman, E.; Mellios, Z.; Skandali, N.; Tsakiris, S. The neuroprotective role of L-cysteine towards the effects of short-term exposure to lanthanum on the adult rat brain antioxidant status and the activities of acetylcholinesterase, (Na+,K+)- and Mg2+-ATPase (2009), Biometals, 22, 329-335.
[Chen 2009] Chen, J.; Li, L.G.; Liu, Z.H.; Yuan, Y.J.; Guo, L.L.; Mao, D.D.; Tian, L.F.; Chen, L.B.; Luan, S.; Li, D.P. Magnesium transporter AtMGT9 is essential for pollen development in Arabidopsis (2009), Cell Res., 19, 887-898.
[Liapi 2009b] Liapi, C.; Kyriakaki, A.; Zarros, A.; Al-Humadi, H.; Stolakis, V.; Gkrouzman, E.; Anifantaki, F.; Skandali, N.; Margaritis, M.; Tsakiris, S. Effects of adult-onset choline deprivation on the activities of acetylcholinesterase, (Na+,K+)- and Mg2+-ATPase in crucial rat brain regions (2009), Food Chem. Toxicol., 47, 82-85.
[Piskacek 2009] Piskacek, M.; Zotova, L.; Zsurka, G.; Schweyen, R.J. Conditional knock-down of hMRS2 results in loss of mitochondrial Mg2+ uptake and cell death (2009), J. Cell. Mol. Med., 13, 693-700.
[Candeias 2009] Candeias, M.F.; Abreu, P.; Pereira, A.; Cruz-Morais, J. Effects of strictosamide on mouse brain and kidney Na+, K+-ATPase and Mg2+-ATPase activities (2009), J. Ethnopharmacol., 121, 117-122.
[Devika 2008] Devika, P.T.; Mainzen Prince, P.S. (-)-Epigallocatechin gallate (EGCG) prevents isoprenaline-induced cardiac marker enzymes and membrane-bound ATPases (2008), J. Pharm. Pharmacol., 60, 125-133.
[Mujkosova 2008] Mujkosova, J.; Ferko, M.; Humenik, P.; Waczulikova, I.; Ziegelhoffer, A. Seasonal variations in properties of healthy and diabetic rat heart mitochondria: Mg2+-ATPase activity, content of conjugated dienes and membrane fluidity (2008), Physiol. Res., 57 Suppl 2, S75-S82.
[Retamal 2009] Retamal, P.; Castillo-Ruiz, M.; Mora, G.C. Characterization of MgtC, a virulence factor of Salmonella enterica Serovar Typhi (2009), PLoS ONE, 4, e5551.
[Pagliarani 2008] Pagliarani, A.; Bandiera, P.; Ventrella, V.; Trombetti, F.; Pirini, M.; Nesci, S.; Borgatti, A.R. Tributyltin (TBT) inhibition of oligomycin-sensitive Mg-ATPase activity in mussel mitochondria (2008), Toxicol. in Vitro, 22, 827-836.
[Choi 2012] Choi, E.; Lee, K.Y.; Shin, D. The MgtR regulatory peptide negatively controls expression of the MgtA Mg2+ transporter in Salmonella enterica serovar Typhimurium (2012), Biochem. Biophys. Res. Commun., 417, 318-323.
[Moomaw 2010] Moomaw, A.S.; Maguire, M.E. Cation selectivity by the CorA Mg2+ channel requires a fully hydrated cation (2010), Biochemistry, 49, 5998-6008.
[Sponder 2010] Sponder, G.; Svidova, S.; Schindl, R.; Wieser, S.; Schweyen, R.J.; Romanin, C.; Froschauer, E.M.; Weghuber, J. Lpe10p modulates the activity of the Mrs2p-based yeast mitochondrial Mg2+ channel (2010), FEBS J., 277, 3514-3525.
[Deason-Towne 2011] Deason-Towne, F.; Perraud, A.L.; Schmitz, C. The Mg2+ transporter MagT1 partially rescues cell growth and Mg2+ uptake in cells lacking the channel-kinase TRPM7 (2011), FEBS Lett., 585, 2275-2278.
[Cromie 2010] Cromie, M.; Groisman, E. Promoter and riboswitch control of the Mg2+ transporter MgtA from Salmonella enterica (2010), J. Bacteriol., 192, 604-607.
[de Azeredo-Oliveira 2012] de Azeredo-Oliveira, M.T.; da Silva, T.L.; Mello, M.L. Mg2+-dependent ATPase activity in Malpighian tubules of Triatoma infestans Klug (2012), Micron, 43, 298-304.
[Hirata 2014] Hirata, Y.; Funato, Y.; Miki, H. Basolateral sorting of the Mg2+ transporter CNNM4 requires interaction with AP-1A and AP-1B (2014), Biochem. Biophys. Res. Commun., 455, 184-189.
[Wang 2014] Wang, J.; Zhang, B.; Zhang, J.; Wang, H.; Zhao, M.; Wang, N.; Dong, L.; Zhou, X.; Wang, D. Enhanced succinic acid production and magnesium utilization by overexpression of magnesium transporter mgtA in Escherichia coli mutant (2014), Biores. Technol., 170, 125-131.
[Ford 2014] Ford, D.C.; Joshua, G.W.; Wren, B.W.; Oyston, P.C. The importance of the magnesium transporter MgtB for virulence of Yersinia pseudotuberculosis and Yersinia pestis (2014), Microbiology, 160, 2710-2717.
[Mao 2014] Mao, D.; Chen, J.; Tian, L.; Liu, Z.; Yang, L.; Tang, R.; Li, J.; Lu, C.; Yang, Y.; Shi, J.; Chen, L.; Li, D.; Luan, S. Arabidopsis transporter MGT6 mediates magnesium uptake and is required for growth under magnesium limitation (2014), Plant Cell, 26, 2234-2248.
[Sahni 2012] Sahni, J.; Song, Y.; Scharenberg, A.M. The B. subtilis MgtE magnesium transporter can functionally compensate TRPM7-deficiency in vertebrate B-cells (2012), PLoS ONE, 7, e44452.
[Lin 2018] Lin, L.; Yan, M.; Wu, B.; Lin, R.; Zheng, Z. Expression of magnesium transporter SLC41A1 in the striatum of 6-hydroxydopamine-induced parkinsonian rats (2018), Brain Res. Bull., 142, 338-343 .
[Subramani 2016] Subramani, S.; Perdreau-Dahl, H.; Morth, J.P. The magnesium transporter A is activated by cardiolipin and is highly sensitive to free magnesium in vitro (2016), eLife, 5, e11407 .
[Anhe 2017] Anhe, A.; Azeredo-Oliveira, M. Mg2+-dependent ATPase activity in triatomine salivary glands (Heteroptera, Triatominae) (2017), Iheringia Ser. Zool., 107, e2017031.
[Chakravarty 2017] Chakravarty, S.; Melton, C.N.; Bailin, A.; Yahr, T.L.; Anderson, G.G. Pseudomonas aeruginosa magnesium transporter MgtE inhibits type III secretion system gene expression by stimulating rsmYZ transcription (2017), J. Bacteriol., 199, e00268 .
[Choi 2017] Choi, E.; Choi, S.; Nam, D.; Park, S.; Han, Y.; Lee, J.S.; Lee, E.J. Elongation factor P restricts Salmonellas growth by controlling translation of a Mg2+ transporter gene during infection (2017), Sci. Rep., 7, 42098 .
[Franken 2022] Franken, G.; Huynen, M.; Martixadnez-Cruz, L.; Bindels, R.; de Baaij, J. Structural and functional comparison of magnesium transporters throughout evolution (2022), Cell. Mol. Life Sci., 79, 418.
[Huang 2021] Huang, Y.; Jin, F.; Funato, Y.; Xu, Z.; Zhu, W.; Wang, J.; Sun, M.; Zhao, Y.; Yu, Y.; Miki, H.; Hattori, M. Structural basis for the Mg2+ recognition and regulation of the CorC Mg2+ transporter (2021), Sci. Adv., 7, eabe6140.